Organism: Homo sapiens
Source: miRTarBase
Content: experimentally tested microRNA to target interactions; genes are those of the organism named

Weak evidence from HITS-CLIP, PMID 19536157 (6):
ZNF24, MVK, STAC, GRM1, IL7R, TMEM184A

Weak evidence from HITS-CLIP, PMID 23313552 (14):
- PARD6B (par-6 family cell polarity regulator beta)
- MNT (MAX network transcriptional repressor)
- COX6B1 (cytochrome c oxidase subunit 6B1)
- TMEM248 (transmembrane protein 248)
- WDR73 (WD repeat domain 73)
- ADAM17 (ADAM metallopeptidase domain 17)
- NDEL1 (nudE neurodevelopment protein 1 like 1)
- ARSK (arylsulfatase family member K)
- CRIPT (CXXC repeat containing interactor of PDZ3 domain)
- STX4 (syntaxin 4)
- MYADM (myeloid associated differentiation marker)
- PCP4L1 (Purkinje cell protein 4 like 1)
- PRKCA (protein kinase C alpha)
- PCSK6 (proprotein convertase subtilisin/kexin type 6)

Weak evidence from HITS-CLIP, PMID 23824327 (45):
PAK4, ATL3, MAGI3, RDH10, ZNF284, PDE6B, TBCCD1, GDE1, IBA57, C10orf67, MSH5, LACTB, MACF1, PRECSIT, CEP135, SFT2D2, SUGT1, SHISA2, TIAL1, ULBP3, PTDSS2, IRAK3, IMP4, MED17, HOOK3,
YES1, PTGIS, MICOS10, PLIN3, ZNF562, MED28, XPNPEP3, RPL37A, INMT, ELP2, CEP57L1, TAF1, PARP2, ZNF551, POPDC2, MOB1B, CEP43, PEX2, LLGL1, ASB6

Weak evidence from HITS-CLIP, PMID 27418678 (3):
- CEP126 (centrosomal protein 126)
- MATCAP1 (microtubule associated tyrosine carboxypeptidase 1)
- ZNF774 (zinc finger protein 774)

Weak evidence from HITS-CLIP, PMID 28735896 (1):
MMP17

Weak evidence from PAR-CLIP, PMID 20371350 (13):
CACNA1C, DMRT2, L2HGDH, LINC02907, MKI67, NF2, NIBAN2, RAP1GAP2, TAF8, TGOLN2, TSKU, UBN2, ZNF703

Weak evidence from PAR-CLIP, PMID 21572407 (2):
- SIGLEC9 (sialic acid binding Ig like lectin 9)
- ARHGDIA (Rho GDP dissociation inhibitor alpha)

Weak evidence from PAR-CLIP, PMID 22100165 (2):
RGS6 AKAP1

Weak evidence from PAR-CLIP, PMID 22291592 (2):
- GJA5 (gap junction protein alpha 5)
- PARVB (parvin beta)

Weak evidence from PAR-CLIP, PMID 23446348 (13):
- DNAJB9 (DnaJ heat shock protein family (Hsp40) member B9)
- HECA (HECA ribonucleoprotein granule regulator)
- KHSRP (KH-type splicing regulatory protein)
- LEAP2 (liver enriched antimicrobial peptide 2)
- RTL8A (retrotransposon Gag like 8A)
- SEPTIN14 (septin 14)
- SLIT1 (slit guidance ligand 1)
- SYTL3 (synaptotagmin like 3)
- THOC5 (THO complex subunit 5)
- TMEM43 (transmembrane protein 43)
- TRAM2 (translocation associated membrane protein 2)
- ZCCHC8 (zinc finger CCHC-type containing 8)
- ZNF321P (zinc finger protein 321, pseudogene)

Weak evidence from PAR-CLIP, PMID 23592263 (22):
- ADAR (adenosine deaminase RNA specific)
- ARL8A (ARF like GTPase 8A)
- CABP4 (calcium binding protein 4)
- CD4 (CD4 molecule)
- FURIN (furin, paired basic amino acid cleaving enzyme)
- HIC2 (HIC ZBTB transcriptional repressor 2)
- ILK (integrin linked kinase)
- KLHDC8A (kelch domain containing 8A)
- MEMO1 (mediator of cell motility 1)
- METTL6 (methyltransferase 6, tRNA N3-cytidine)
- PNMA8B (PNMA family member 8B)
- PODXL (podocalyxin like)
- PSMD3 (proteasome 26S subunit, non-ATPase 3)
- PTEN (phosphatase and tensin homolog)
- RAB5B (RAB5B, member RAS oncogene family)
- RNF126 (ring finger protein 126)
- RTBDN (retbindin)
- SEC22C (SEC22 homolog C, vesicle trafficking protein)
- SLC27A1 (solute carrier family 27 member 1)
- SLC35H1 (solute carrier family 35 member H1)
- SUPT16H (SPT16 homolog, facilitates chromatin remodeling subunit)
- TMEM63C (transmembrane protein 63C)

Weak evidence from PAR-CLIP, PMID 24398324 (4):
KRT8, MAPK8IP3, ORC4, SLC2A1

Weak evidence from PAR-CLIP, PMID 26701625 (45):
- ACVRL1 (activin A receptor like type 1)
- ANKRD13B (ankyrin repeat domain 13B)
- ARL2 (ARF like GTPase 2)
- BCL2L1 (BCL2 like 1)
- BCL9L (BCL9 like)
- CBX6 (chromobox 6)
- CBX8 (chromobox 8)
- CDC37 (cell division cycle 37, HSP90 cochaperone)
- CDK2 (cyclin dependent kinase 2)
- CDKN1A (cyclin dependent kinase inhibitor 1A)
- CELF1 (CUGBP Elav-like family member 1)
- CENPO (centromere protein O)
- CLU (clusterin)
- CSK (C-terminal Src kinase)
- DLG5 (discs large MAGUK scaffold protein 5)
- ECE1 (endothelin converting enzyme 1)
- FBXL19 (F-box and leucine rich repeat protein 19)
- FBXW8 (F-box and WD repeat domain containing 8)
- FGF19 (fibroblast growth factor 19)
- FOXJ2 (forkhead box J2)
- FOXK1 (forkhead box K1)
- FSCN1 (fascin actin-bundling protein 1)
- GTF3C1 (general transcription factor IIIC subunit 1)
- GUK1 (guanylate kinase 1)
- KCNH2 (potassium voltage-gated channel subfamily H member 2)
- MAP1S (microtubule associated protein 1S)
- MAP2K7 (mitogen-activated protein kinase kinase 7)
- MLX (MAX dimerization protein MLX)
- NCKAP5L (NCK associated protein 5 like)
- NECTIN1 (nectin cell adhesion molecule 1)
- NTSR1 (neurotensin receptor 1)
- PABPN1 (poly(A) binding protein nuclear 1)
- PKM (pyruvate kinase M1/2)
- POLR2E (RNA polymerase II, I and III subunit E)
- PTPA (protein phosphatase 2 phosphatase activator)
- R3HDM4 (R3H domain containing 4)
- REXO1 (RNA exonuclease 1 homolog)
- RNF40 (ring finger protein 40)
- SLC25A6 (solute carrier family 25 member 6)
- SMCR8 (SMCR8-C9orf72 complex subunit)
- TFAP4 (transcription factor AP-4)
- TRAF7 (TNF receptor associated factor 7)
- TRIM28 (tripartite motif containing 28)
- U2AF2 (U2 small nuclear RNA auxiliary factor 2)
- ZC3H7B (zinc finger CCCH-type containing 7B)

Weak evidence from PAR-CLIP, PMID 27292025 (9):
- H2AC18 (H2A clustered histone 18)
- H2AC19 (H2A clustered histone 19)
- ITGA3 (integrin subunit alpha 3)
- KDM6B (lysine demethylase 6B)
- MDK (midkine)
- NAA10 (N-alpha-acetyltransferase 10, NatA catalytic subunit)
- NEURL1 (neuralized E3 ubiquitin protein ligase 1)
- SLC10A3 (solute carrier family 10 member 3)
- SLC12A7 (solute carrier family 12 member 7)

microRNA: hsa-miR-4505
